One subsystem of Casini2022 - Methanothermobacter marburgensis Marburg (BioModels MODEL2211290003), a genome-scale metabolic model of Methanothermobacter marburgensis str. Marburg: 23 reactions and 8 genes.

1. BioY:symporter of biotin into the cell
   Biotin, Vitamin H, Coenzyme R [extracellular] + Extracellular proton, H+_e [extracellular] <-> Biotin, Vitamin H, Coenzyme R [cytosol] + Intracellular proton, H+_c [cytosol]
   Genes: ISG34_06395

2. L cysteine reversible transport via proton symport
   L-Cysteine [extracellular] + Extracellular proton, H+_e [extracellular] <-> L-Cysteine [cytosol] + Intracellular proton, H+_c [cytosol]

3. phenylacetate transport in via proton symporter
   Extracellular proton, H+_e [extracellular] + Phenylacetic acid, phenylacetate (extracellular) [extracellular] <-> Intracellular proton, H+_c [cytosol] + Phenylacetic acid, phenylacetate (cytosol) [cytosol]

4. Hydroxyphenylacetate transport in via proton symporter
   Extracellular proton, H+_e [extracellular] + 4-Hydroxyphenylacetate (Extracellular) [extracellular] <-> Intracellular proton, H+_c [cytosol] + 4-Hydroxyphenylacetate (cytosol) [cytosol]

5. Indole-3-acetate transport via proton symport
   Extracellular proton, H+_e [extracellular] + Indole-3-acetate, Indole-3-acetic acid, (Indol-3-yl)acetate (extracellular) [extracellular] <-> Intracellular proton, H+_c [cytosol] + Indole-3-acetate, Indole-3-acetic acid, (Indol-3-yl)acetate [cytosol]

6. SatP/ADY2: Acetate reversible transport via proton symport
   Acetate (extracellular [extracellular] + Extracellular proton, H+_e [extracellular] <-> Acetate [cytosol] + Intracellular proton, H+_c [cytosol]
   Genes: ISG34_03305

7. 5 Aminolevulinate transport in via proton symport
   Extracellular proton, H+_e [extracellular] + 5-Aminolevulinate (extracellular), 5-amino-4-oxopentanoate, 5-amino-4-oxo-pentanoic acid, 5-amino-levulinic acid [extracellular] <-> 5-Aminolevulinate, 5-amino-4-oxopentanoate, 5-amino-4-oxo-pentanoic acid, 5-amino-levulinic acid [cytosol] + Intracellular proton, H+_c [cytosol]

8. 4-Aminobenzoate transport via symport
   Extracellular proton, H+_e [extracellular] + 4-Aminobenzoate, AB, 4-aminobenzoic acid (extracellular) [extracellular] <-> 4-Aminobenzoate, AB, 4-aminobenzoic acid [cytosol] + Intracellular proton, H+_c [cytosol]

9. Formate transport via diffusion (or FdhC when in the genome)
   formate (extracellular) [extracellular] + Extracellular proton, H+_e [extracellular] <-> formate [cytosol] + Intracellular proton, H+_c [cytosol]

10. transport of 2-deoxyglucose
   2-deoxy-D-glucose, 2-deoxyglucose [extracellular] <-> 2-deoxy-D-glucose, 2-deoxyglucose [cytosol]

11. transport of nitrogen
   Nitrogen, dinitrogen [extracellular] <-> Nitrogen, dinitrogen [cytosol]

12. PutP: Na+/Proline-L symporter
   Sodium cation, Na+_e [extracellular] + L-Proline [extracellular] <-> Sodium cation, Na+_c [cytosol] + L-Proline [cytosol]
   Genes: ISG34_02110

13. Ammonia Transporter (often listed as NH4t)
   Ammonia [extracellular] <-> Ammonia [cytosol]
   Genes: ISG34_05150 or ISG34_05160

14. H2O transport via diffusion
   H2O [extracellular] <-> H2O [cytosol]

15. H2s transport (diffusion)
   Hydrogen sulfide [cytosol] <-> Hydrogen sulfide (extracellular) [extracellular]

16. CO transporter via diffusion
   carbon monoxide (extracellular) [extracellular] <-> carbon monoxide [cytosol]

17. Pyruvate transport in via diffusion
   Pyruvate (extracellular) [extracellular] <-> Pyruvate [cytosol]

18. Fumarate transport via diffusion (reversible)
   Fumarate, Fumaric acid [cytosol] -> Fumarate, Fumaric acid (extracellular) [extracellular]

19. Succinate transport via diffusion
   Succinate [cytosol] -> Succinate (extracellular) [extracellular]

20. CopB: Copper transport via ABC system (import), EC 3.6.3.4
   ATP [cytosol] + H2O [cytosol] + Cu+2, Cu++, cupric ion, cupric copper, Cu(II) [extracellular] -> ADP [cytosol] + Cu+2, Cu++, cupric ion, cupric copper, Cu(II) [cytosol] + Intracellular proton, H+_c [cytosol] + Phosphate [cytosol]
   Genes: ISG34_05650 or ISG34_00580

21. CopB: Copper export via ATPase, EC 3.6.3.4
   ATP [cytosol] + Cu+2, Cu++, cupric ion, cupric copper, Cu(II) [cytosol] + H2O [cytosol] -> ADP [cytosol] + Intracellular proton, H+_c [cytosol] + Phosphate [cytosol] + Cu+2, Cu++, cupric ion, cupric copper, Cu(II) [extracellular]
   Genes: ISG34_05650 or ISG34_00580

22. CopA: cadmium transport out via ABC system, EC 7.2.2.21
   ATP [cytosol] + Cadmium (cytosol) [cytosol] + H2O [cytosol] -> ADP [cytosol] + Intracellular proton, H+_c [cytosol] + Phosphate [cytosol] + Cadmium (extracellular) [extracellular]
   Genes: ISG34_04005 or ISG34_00580

23. CopA: cadmium transport in via ABC system, EC 7.2.2.21
   ATP [cytosol] + Cadmium (extracellular) [extracellular] + H2O [cytosol] -> ADP [cytosol] + Intracellular proton, H+_c [cytosol] + Phosphate [cytosol] + Cadmium (cytosol) [cytosol]
   Genes: ISG34_04005 or ISG34_00580

Genes: ISG34_06395, ISG34_02110, ISG34_05650, ISG34_00580, ISG34_04005, ISG34_05150, ISG34_05160, ISG34_03305

Subsystem: Transport reaction